EC 1.1.1.327: 5-exo-hydroxycamphor dehydrogenase (BRENDA)
Reaction: 5-exo-hydroxycamphor + NAD+ = bornane-2,5-dione + NADH + H+
Class: Oxidoreductases > Acting on the CH-OH group of donors > With NAD+ or NADP+ as acceptor
Synonyms: 5-exo-alcohol dehydrogenase, camD, F-dehydrogenase, FdeH
BRENDA pathways: camphor degradation
MetaCyc pathways: (R)-camphor degradation

Protein in Pseudomonas putida: camD (P09347) [Aramaki 1993, Koga 1989]; studied in [Rheinwald 1973]; camD (P09347) (sequence shows one nucleotide exchange at position 336, at which replacement of a guanine by a cytosine takes place) [Hofer 2013]
Substrates and products in Pseudomonas putida: 5-exo-hydroxycamphor + NAD+ <=> bornane-2,5-dione + NADH + H+ [Hofer 2013]; bornane-2,5-dione + NADH + H+ <=> 5-exo-hydroxycamphor + NAD+ [Hofer 2013]; no substrate: camphor [Hofer 2013]
Cofactors in Pseudomonas putida: NAD+ [Aramaki 1993]
Metals and ions in Pseudomonas putida: Zn2+ (two firmly bound zinc atoms per subunit. All three ligands, C40, H62 and C158 to the catalytic zinc atom in the active-site, and all four ligands, C98, C101, C104 and Cll2 to the second zinc atom, are conserved) [Aramaki 1993]
KM in Pseudomonas putida: 0.0279 mM for 5-exo-hydroxycamphor (pH 8.0, 45°C) [Hofer 2013]
Function in Pseudomonas putida: physiological function (Pseudomonas putida PpGl, which carries the CAM plasmid encoding enzymes involved in the degradation pathway of D-camphor, can utilize D-camphor as a sole carbon source. The enzymes responsible for early steps in D-camphor degradation are 5-exo-hydroxycamphor dehydrogenase (camD gene), cytochrome P-450cam (camC), NADH-putidaredoxin reductase (camA), and putidaredoxin (camB)) [Koga 1989]
Expression in Pseudomonas putida: the genes of the CAM plasmid encoding enzymes involved in the degradation pathway of D-camphor form an operon, camDCAB, and are under negative control by the gene camR located immediately upstream from the camD gene [Koga 1989]; gene camD encoding 5-exo-hydroxycamphor dehydrogenase is plasmid born, cotransferable by conjugation, mitomycin curable, and shows a higher segregation rate from cells that are multiplasmid rather than carrying a single plasmid [Rheinwald 1973]
Subunits in Pseudomonas putida: x * 38400, calculated [Aramaki 1993]
Molecular weight in Pseudomonas putida: 38400 Da (x * 38400, calculated) [Aramaki 1993]
pH optimum in Pseudomonas putida: 8 [Hofer 2013]
Temperature optimum in Pseudomonas putida: 45 °C [Hofer 2013]
Temperature range in Pseudomonas putida: 60 °C (no residual activity) [Hofer 2013]
Application in Pseudomonas putida: synthesis (synthetic route for the synthesis of bifunctional camphor derivatives. The combination of the enzymatic P450cam system with 5-exo-hydroxycamphor dehydrogenase (FdeH) allows an efficient synthesis of 2,5-diketobornane, which can be used for further derivatisation) [Hofer 2013]
Names used in Pseudomonas putida: 5-exo-alcohol dehydrogenase [Aramaki 1993]; camD [Aramaki 1993, Hofer 2013]; FdeH [Aramaki 1993, Hofer 2013]

Protein in Pseudomonas putida ATCC 17453: camD (P09347) [Aramaki 1993]

References:
[Aramaki 1993] Aramaki, H.; Koga, H.; Sagara, Y.; Hosoi, M.; Horiuchi, T. Complete nucleotide sequence of the 5-exo-hydroxycamphor dehydrogenase gene on the CAM plasmid of Pseudomonas putida (ATCC 17453) (1993), Biochim. Biophys. Acta, 1174, 91-94.
[Koga 1989] Koga, H.; Yamaguchi, E.; Matsunaga, K.; Aramaki, H.; Horiuchi, T. Cloning and nucleotide sequences of NADH-putidaredoxin reductase gene (camA) and putidaredoxin gene (camB) involved in cytochrome P-450cam hydroxylase of Pseudomonas putida (1989), J. Biochem., 106, 831-836.
[Rheinwald 1973] Rheinwald, J.; Chakrabarty, A.; Gunsalus, I. A transmissible plasmid controlling camphor oxidation in Pseudomonas putida (1973), Proc. Natl. Acad. Sci. USA, 70, 885-889.
[Hofer 2013] Hofer, M.; Strittmatter, H.; Sieber, V. Biocatalytic synthesis of a diketobornane as a building block for bifunctional camphor derivatives (2013), ChemCatChem, 5, 3351-3357.